Organism: Homo sapiens

## Subunits
Synaptosomal-associated protein 23 (SNAP23, UniProt O00161). Essential component of the high affinity receptor for the general membrane fusion machinery and an important regulator of transport vesicle docking and fusion.
Syntaxin-4 (STX4, UniProt Q12846). Plasma membrane t-SNARE that mediates docking of transport vesicles. Necessary for the translocation of SLC2A4 from intracellular vesicles to the plasma membrane. Together with STXB3 and VAMP2, may also play a role in docking/fusion of intracellular GLUT4-containing vesicles with the cell surface in adipocytes (By similarity). May also play a role in docking of synaptic vesicles at presynaptic active zones.
Vesicle-associated membrane protein 3 (VAMP3, UniProt Q15836). SNARE involved in vesicular transport from the late endosomes to the trans-Golgi network.
Vesicle-associated membrane protein 8 (VAMP8, UniProt Q9BV40). SNAREs, Soluble N-ethylmaleimide-sensitive factor-attachment protein receptors, are essential proteins for fusion of cellular membranes. SNAREs localized on opposing membranes assemble to form a trans-SNARE complex, an extended, parallel four alpha-helical bundle that drives membrane fusion. VAMP8 is a SNARE involved in autophagy through the direct control of autophagosome membrane fusion with the lysososome membrane. Also required for dense-granule secretion in platelets. Plays also a role in regulated enzyme secretion in pancreatic acinar cells. Involved in the abscission of the midbody during cell division, which leads to completely separate daughter cells. Involved in the homotypic fusion of early and late endosomes.

Enzyme or complex: SNARE complex (STX4, VAMP8, VAMP3, SNAP23)